botcinin A/botrylactone biosynthetic gene cluster (FunBGCs FBGC00270)

Organism: Botrytis cinerea B05.10
Core enzymes: HR-PKS, HR-PKS

Genes, in cluster order
- BcBOA1 (BCIN_01g00010; ATZ45177.1; 310 aa, +): short-chain dehydrogenase/reductase BcBOA1
- BcBOA2 (BCIN_01g00020; ATZ45178.1; 529 aa, +): FAD-dependent monooxygenase BcBOA2
- BcBOA3 (BCIN_01g00030; ATZ45179.1; 506 aa, -): cytochrome P450 monooxygenase BcBOA3
- BcBOA4 (BCIN_01g00040; ATZ45180.1; 495 aa, +): cytochrome P450 monooxygenase BcBOA4
- BcBOA5 (BCIN_01g00050; ATZ45181.1; 375 aa, -): trans-acting enoylreductase BcBOA5
- BcBOA6 (BCIN_01g00060; ATZ45182.1; 2460 aa, +): polyketide synthase BcBOA6
- BcBOA7 (BCIN_01g00070; ATZ45183.1; 535 aa, -): cytochrome P450 monooxygenase BcBOA7
- BcBOA8 (BCIN_01g00080; ATZ45184.1; 789 aa, -): FAD-dependent monooxygenase BcBOA8
- BcBOA9 (BCIN_01g00090; ATZ45185.1; 2330 aa, -): polyketide synthase BcBOA9
- BcBOA10 (BCIN_01g00100; ATZ45186.1; 270 aa, -): thioesterase BcBOA10
- BcBOA11 (BCIN_01g00110; ATZ45188.1; 470 aa, +): acyltransferase BcBOA11
- BcBOA12 (BCIN_01g00120; ATZ45189.1; 220 aa, +): hypothetical protein BcBOA12
- BcBOA13 (BCIN_01g00130; ATZ45191.1; 574 aa, +): transcription factor BcBOA13

References: PMID 21722295, doi:10.1111/j.1364-3703.2010.00692.x